Pmvk: innate immunity interactions
Curated in InnateDB. Organism: Mus musculus.

- Eed physically associates with Pmvk (physical association). coimmunoprecipitation, stem cell, embryo, PMID 24457600